Organism: Parabacteroides distasonis ATCC 8503
EC: 2.6.1.52
Specific function: Catalyzes the reversible conversion of 3-phosphohydroxypyruvate to phosphoserine and of 3-hydroxy-2-oxo-4-phosphonooxybutanoate to phosphohydroxythreonine.
Domains: Aminotran_5 (PF00266)

Reactions
reaction R04173 (experimental data)
O-Phospho-4-hydroxy-L-threonine + Oxoglutaric acid = 2-Oxo-3-hydroxy-4-phosphobutanoic acid + Glutamic acid (experimental data; R05085)

Pathways
Biosynthesis of amino acids (map01230); Biosynthesis of cofactors (map01240); Biosynthesis of secondary metabolites (map01110); Carbon metabolism (map01200); Cysteine and methionine metabolism (map00270); Glycine, serine and threonine metabolism (map00260); L-serine biosynthesis; Methane metabolism (map00680); Microbial metabolism in diverse environments (map01120); pyridoxine 5'-phosphate biosynthesis; Vitamin B6 metabolism (map00750)

Associated metabolites
D-Erythrose

Gene Ontology
Biological process: L-serine biosynthetic process; pyridoxine biosynthetic process
Cellular component: cytoplasm
Molecular function: pyridoxal phosphate binding; O-phospho-L-serine:2-oxoglutarate aminotransferase activity

References
PMID 17579514

Protein: Phosphoserine aminotransferase (gene SERC, UniProt A6L9B7, HMDBP12834); also called Phosphohydroxythreonine aminotransferase, PSAT